Reaction: 4-fluorobenzaldehyde + H2O2 (MNXM732620) = p-Fluorobenzyl alcohol (MNXM163879) + O2 (MNXM735438)
Mass and charge balanced.
Compounds:
- 4-fluorobenzaldehyde (named as in the source reaction)
- H2O2 (MNXM732620; chebi:16240), H2O2, charge 0, SMILES [H]OO[H]
- p-Fluorobenzyl alcohol (MNXM163879; sabiorkM:25134), C7H7FO, charge 0, SMILES OCC1=CC=C(F)C=C1
- O2 (MNXM735438; chebi:15379), O2, charge 0, SMILES O=O

The same reaction in each source database:
- SABIO-RK: O2 + p-Fluorobenzyl alcohol = H2O2 + p-Fluorobenzaldehyde

Names: aryl-alcohol oxidase
EC numbers: 1.1.3.7 (aryl-alcohol oxidase)
Source identifiers: SABIO-RK 10295
MetaNetX MNXR129593
